L-histidine biosynthesis (HISTSYN-PWY)

Organism: Pseudomonas aeruginosa PAO1
Source: PAMDB

Proteins
ATP phosphoribosyltransferase (hisG, PA4449); Histidinol dehydrogenase (hisD, PA4448); Histidine biosynthesis bifunctional protein hisB (hisB, PA5143); phosphoribosyl-ATP pyrophosphohydrolase (hisE, PA5067); Histidine biosynthesis bifunctional protein hisIE (hisI, PA5066); imidazoleglycerol-phosphate synthase, cyclase subunit (hisF2, PA3151); imidazoleglycerol-phosphate synthase, cyclase subunit (hisF1, PA5140)

Metabolites
Hydrogen ion; ATP; Water; NADH; NAD+; phosphate; diphosphate; histidinol; alpha-Ketoglutarate; L-glutamate; L-Histidine; histidinal; L-Glutamine; L-histidinol-phosphate; imidazole acetol-phosphate; D-erythro-imidazole-glycerol-phosphate; 5-phospho-α-D-ribose 1-diphosphate; 5-amino-1-(5-phospho-D-ribosyl)imidazole-4-carboxamide; 1-(5-phospho-β-D-ribosyl)-AMP; 1-(5-phospho-β-D-ribosyl)-ATP; 1-(5-phosphoribosyl)-5-((5-phosphoribosylamino)methylideneamino)imidazole-4-carboxamide; phosphoribulosylformimino-AICAR-P